Relations of Homo sapiens MAPK13 in Comparative Toxicogenomics Database, through Pathway Commons
Pathway Commons computed the links between genes from records about chemicals. Many just mean that two genes share a chemical or a treatment in the cited papers.

MAPK13 has its expression controlled by IGF1R [PMID 23094148]; INS [PMID 28628672]; NOG [PMID 27188386].
MAPK13 is affected by 1,1,1-Trichloro-2-(o-chlorophenyl)-2-(p-chlorophenyl)ethane [PMID 19371625]; 14-Deoxy-11,12-didehydroandrographolide [PMID 22101062]; 17beta-estradiol [PMID 19484750, 23094148]; 2,3,7,8-tetrachlorodibenzodioxine [PMID 23152189]; 3-isobutyl-1-methyl-7H-xanthine [PMID 28628672]; 5-fluorouracil [PMID 15585135, 16803524]; Aflatoxin B2 alpha [PMID 30157460]; Arsenic Trioxide [PMID 29633893]; Glyphosate [PMID 31295307]; Lactic Acid [PMID 30851411]; N-acetyl-L-cysteine [PMID 28087840]; Phosphorus [PMID 17715259]; Resveratrol [PMID 19371625]; SB 203580 [PMID 19757093]; Sulfates [PMID 25395096]; U0126 [PMID 28087840]; aristolochic acid A [PMID 33212167]; azathioprine [PMID 22623647]; benzo[a]pyrene [PMID 20106945, 21632981, 26238291, 27901495]; bisphenol A [PMID 19371625, 33243503]; butan-1-ol [PMID 29432896]; cadmium dichloride [PMID 19757093, 32512071]; calcitriol [PMID 16002434, 26485663]; carbamazepine [PMID 24752500]; copper(II) sulfate [PMID 19549813].
MAPK13 is affected by cyclosporin A [PMID 25562108]; dexamethasone [PMID 28628672]; diclofenac [PMID 24752500]; dioxygen [PMID 26516004]; dorsomorphin [PMID 27188386]; doxorubicin [PMID 30031762]; entinostat [PMID 26272509, 27188386]; genistein [PMID 19371625]; indometacin [PMID 28628672]; nickel atom [PMID 25583101]; nickel sulfate [PMID 22714537]; ozone [PMID 35430440]; paclitaxel [PMID 15907983]; panobinostat [PMID 26272509, 27188386]; paracetamol [PMID 22230336]; paricalcitol [PMID 17715259]; quercetin [PMID 15221776, 21632981]; silicon dioxide [PMID 25895662]; sodium arsenite [PMID 15504454, 20886546]; sodium dichromate [PMID 17685462]; sunitinib [PMID 31533062]; tris(2-butoxyethyl) phosphate [PMID 29024780]; urethane [PMID 28818685]; valproic acid [PMID 23179753, 24935251, 26272509, 27188386, 29154799, 29501571]; zearalenone [PMID 19371625].